MNXR157100: Exchange reaction for simvastatin dihydroxy acid form in hepatic vein

Reaction: simvastatin hydroxy acid (MNXM21754) [side 1] = simvastatin hydroxy acid (MNXM21754) [side 2]
Mass and charge balanced. Transport between compartments.

The same reaction in each source database:
- BiGG EX_smvacid_e (Exchange reaction for simvastatin dihydroxy acid form in hepatic vein): Simvastatin dihydroxy acid form [model boundary] = Simvastatin dihydroxy acid form [extracellular]
- BiGG SMVACIDitr: Simvastatin dihydroxy acid form [endoplasmic reticulum] = Simvastatin dihydroxy acid form [cytosol]
- BiGG SMVACIDtev (Efflux of simvastatin dihydroxy acid form into hepatic vein): Simvastatin dihydroxy acid form [extracellular] = Simvastatin dihydroxy acid form [cytosol]
- VMH SMVACIDitr: simvastatin dihydroxy acid form [cytosol] => simvastatin dihydroxy acid form [endoplasmic reticulum]
- VMH SMVACIDte: simvastatin dihydroxy acid form [cytosol] => simvastatin dihydroxy acid form [extracellular]
- VMH SMVACIDtepp: simvastatin dihydroxy acid form [cytosol] => simvastatin dihydroxy acid form [periplasm]
- VMH SMVACIDtev: simvastatin dihydroxy acid form [cytosol] => simvastatin dihydroxy acid form [extracellular]
- VMH SMVACIDtex: simvastatin dihydroxy acid form [extracellular] => simvastatin dihydroxy acid form [periplasm]
